N/A, hypoxia leads to Increased, amputations
Key event relationship 593, AOP-Wiki
Upstream event: N/A, hypoxia
Downstream event: Increased, amputations

Part of:
- Sodium channel inhibition leading to congenital malformations (AOP 94)